A lipid-related gene of Saccharomyces cerevisiae S288c (LIPID MAPS Proteome Database).

EC Number: 1.3.1.93
Catalytic Activity: A very-long-chain acyl-CoA + NADP(+) = a very- long-chain trans-2,3-dehydroacyl-CoA + NADPH.
Function: Component of the microsomal membrane bound fatty acid elongation system, which produces the 26-carbon very long chain fatty acids (VLCFA) from palmitate. Catalyzes the last step in each elongation cycle that lengthens palmitate by two carbon units. VLCFAs serve as precursors for ceramide and sphingolipids. Required for normal biogenesis of piecemeal microautophagy of the nucleus (PMN) bleps and vesicles during nutrient stress
Function: Component of the microsomal membrane bound fatty acid elongation system, which produces the 26-carbon very long chain fatty acids (VLCFA) from palmitate. Catalyzes the last step in each elongation cycle that lengthens palmitate by two carbon units. VLCFAs serve as precursors for ceramide and sphingolipids. Required for normal biogenesis of piecemeal microautophagy of the nucleus (PMN) bleps and vesicles during nutrient stress. {ECO:0000269 PubMed:11113186, ECO:0000269 PubMed:15958487}.
Similarity: Belongs to the steroid 5-alpha reductase family
Similarity: Belongs to the steroid 5-alpha reductase family. {ECO:0000305}.
Subcellular Location: Endoplasmic reticulum membrane {ECO:0000269 PubMed:11113186, ECO:0000269 PubMed:14562095, ECO:0000269 PubMed:15958487}; Multi-pass membrane protein {ECO:0000269 PubMed:11113186, ECO:0000269 PubMed:14562095, ECO:0000269 PubMed:15958487}. Note=Accumulates at nucleus-vacuole (NV) junctions. Sequestred to NV junctions by NVJ1. Accumulates in nuclear PMN bleps and vesicles during stationary phase and nitrogen starvation.
Subunit: Interacts with the fatty acid elongation system components ELO2 and ELO3. Interacts with NVJ1
Subunit: Interacts with the fatty acid elongation system components ELO2 and ELO3. Interacts with NVJ1. {ECO:0000269 PubMed:11113186, ECO:0000269 PubMed:15958487}.
KEGG pathways: Biosynthesis of secondary metabolites; Biosynthesis of unsaturated fatty acids; Fatty acid biosynthesis, elongation, endoplasmic reticulum; Fatty acid elongation; Fatty acid metabolism; Metabolic pathways
BioCyc pathways: very long chain fatty acid biosynthesis II
Reactome pathways: Fatty acid, triacylglycerol, and ketone body metabolism; Fatty Acyl-CoA Biosynthesis; Metabolism; Metabolism of lipids and lipoproteins; Synthesis of very long-chain fatty acyl-CoAs; Triglyceride Biosynthesis
GO function: oxidoreductase activity (IMP); oxidoreductase activity, acting on the CH-CH group of donors (IEA)
GO process: very long-chain fatty acid metabolic process (IMP)
GO component: endoplasmic reticulum membrane (IDA); integral component of membrane (IEA)
Domains: 3-oxo-5-alpha-steroid 4-dehydrogenase, C-terminal

The entry described above is TSC13, trans-2-enoyl-CoA reductase (NADPH) TSC13 (Saccharomyces cerevisiae S288c).